Fyn (MGI:MGI:95602)
Organism: Mus musculus
Type: Gene Ontology causal activity model

Annotated activities:
- Fyn acts causally upstream of or within neuron migration (occurs in cortical layer III; results in movement of CNS neuron (sensu Vertebrata)) [mutant phenotype: PMID 15073522]
- Fyn acts causally upstream of or within detection of mechanical stimulus involved in sensory perception of pain [mutant phenotype: PMID 16190898]
- Fyn acts causally upstream of or within neuron migration (occurs in cerebellum primordium; results in movement of Purkinje cell) [genetic interaction: PMID 16162939]
- Fyn acts causally upstream of or within regulation of cell shape [direct assay: PMID 11826099]
- Fyn acts causally upstream of or within cellular response to platelet-derived growth factor stimulus [direct assay: PMID 17623777]
- Fyn acts causally upstream of or within neuron migration (occurs in cerebral cortex; results in movement of CNS neuron (sensu Vertebrata)) [genetic interaction: PMID 16162939]
- Fyn acts causally upstream of or within response to ethanol [genetic interaction: PMID 9381182]
- Fyn acts causally upstream of or within forebrain development (results in development of cortical layer III) [mutant phenotype: PMID 15073522]
- Fyn acts causally upstream of or within myelination [author statement supported by traceable reference: PMID 11826099]
- Fyn acts causally upstream of or within positive regulation of protein localization to nucleus [direct assay: PMID 20142099]
- Fyn acts causally upstream of or within peptidyl-tyrosine phosphorylation (input Grin1) [mutant phenotype: PMID 9381182]
- Fyn acts causally upstream of or within cell surface receptor signaling pathway (occurs in monocyte) [direct assay: PMID 9177270]
- Fyn acts causally upstream of or within forebrain development (results in development of cerebral cortex) [genetic interaction: PMID 16162939]
- Fyn acts causally upstream of or within positive regulation of neuron projection development [genetic interaction: PMID 18354028]
- Fyn acts causally upstream of or within activated T cell proliferation [mutant phenotype: PMID 1516132]
- Fyn acts causally upstream of or within negative regulation of protein catabolic process [mutant phenotype: PMID 16841086]
- Fyn acts causally upstream of or within cellular response to transforming growth factor beta stimulus [genetic interaction: PMID 21829547]
- Fyn acts causally upstream of or within peptidyl-tyrosine phosphorylation (occurs in T cell) [direct assay: PMID 8175795]
- Fyn acts causally upstream of or within forebrain development (results in development of cortical layer II) [mutant phenotype: PMID 15073522]
- Fyn acts causally upstream of or within peptidyl-tyrosine phosphorylation [direct assay: PMID 8196616]
- Fyn acts causally upstream of or within peptidyl-tyrosine phosphorylation (occurs in glomerular tuft) [mutant phenotype: PMID 17923684]
- Fyn acts causally upstream of or within neuron migration (occurs in cortical layer II; results in movement of CNS neuron (sensu Vertebrata)) [mutant phenotype: PMID 15073522]
- Fyn acts causally upstream of or within negative regulation of protein ubiquitination [direct assay: PMID 24627473]
- Fyn acts causally upstream of or within dendrite morphogenesis [mutant phenotype: PMID 12372285]
- Fyn acts causally upstream of or within protein phosphorylation [mutant phenotype: PMID 9892651]
- Fyn acts causally upstream of or within peptidyl-tyrosine phosphorylation (input Kirrel1) [direct assay: PMID 17923684]
- Fyn acts causally upstream of or within protein autophosphorylation (occurs in T cell) [direct assay: PMID 8175795]
- Fyn has protein binding; input Gpatch8 [physical interaction: PMID 9185665]
- Fyn has protein binding; input Cbl [physical interaction: PMID 8551236]
- Fyn has protein binding [physical interaction: PMID 12372285, PMID 9507006]
- Fyn has protein binding; input Tom1l1 [physical interaction: PMID 11711534]
- Fyn has protein binding; input Cd3e [physical interaction: PMID 8196616]
- Fyn has protein binding; input Kirrel1 [physical interaction: PMID 17923684]
- Fyn has protein binding; input Sh2b2 [physical interaction: PMID 10872802]
- Fyn has protein binding; input Pcdha4 [physical interaction: PMID 9655502]
- Fyn has protein binding; input Rbfox2 [physical interaction: PMID 9185665]
- Fyn has protein binding; input Son [physical interaction: PMID 9185665]
- Fyn has protein binding; input Hnrnpk [physical interaction: PMID 9185665]
- Fyn has protein kinase activity [direct assay: PMID 11826099]
- Fyn has protein tyrosine kinase activity [direct assay: PMID 10872802]
- Fyn has protein tyrosine kinase activity; input Agap2 [direct assay: PMID 16841086]
- Fyn has protein tyrosine kinase activity; input Stk11 [direct assay: PMID 20142099]
- Fyn has protein tyrosine kinase activity; occurs in T cell [direct assay: PMID 8175795]
- Fyn has protein tyrosine kinase activity; input Gprc5b [direct assay, genetic interaction: PMID 23169819]
- Fyn has protein tyrosine kinase activity; input Ifitm3 [direct assay: PMID 24627473]
- Fyn has tubulin binding [direct assay: PMID 11826099]
Other statements:
- Fyn (located in actin filament) [direct assay: PMID 17623777]
- Fyn (located in cell periphery) [direct assay: PMID 17623777]
- Fyn (located in endosome) [direct assay: PMID 17623777]
- Fyn (located in plasma membrane) [direct assay: PMID 10557075]